# cenderitide
Type: peptide

Targets:
- Guanylyl cyclase-A [NPR1] (agonist, selective; human; PMID 23272242)
- Guanylyl cyclase-B [NPR2] (agonist, selective; human; PMID 23272242)